1-methylxanthine:oxygen oxidoreductase (N1-demethylating)
KEGG reaction R07970

Equation
1-Methylxanthine + NADPH + H+ + Oxygen <=> Xanthine + NADP+ + Formaldehyde + H2O

Compounds
* H2O (C00001, H2O)
* NADPH (C00005, C21H30N7O17P3)
* NADP+ (C00006, C21H29N7O17P3)
* Oxygen (C00007, O2)
* Formaldehyde (C00067, CH2O)
* H+ (C00080, H)
* Xanthine (C00385, C5H4N4O2)
* 1-Methylxanthine (C16358, C6H6N4O2)

Substrate-product pairs
* NADPH / NADP+ (RC00001)
* Xanthine / 1-Methylxanthine (RC00334)
* Formaldehyde / 1-Methylxanthine (RC01797)

Pathways
* Caffeine metabolism (map00232)
* Metabolic pathways (map01100)
* Biosynthesis of secondary metabolites (map01110)
* Microbial metabolism in diverse environments (map01120)

Enzymes
* methylxanthine N1-demethylase (EC 1.14.13.178)

Orthologs
* methylxanthine N1-demethylase (ndmA, K21722)
